A drug

Properties
Formula: C10H14N2O8. 2Na
Exact mass: 336.0546
Mol weight: 336.21

Efficacy
Chelating agent (metal)

Class
Vitamin and mineral
DG01692  Chelator

Name of this drug: Disodium edetate
KEGG drug D03945
Also called: Edetate disodium anhydrous; Disodium edetate (TN); Endrate (TN)

Classification
Anatomical Therapeutic Chemical (ATC) classification > S SENSORY ORGANS > S01 OPHTHALMOLOGICALS > S01X OTHER OPHTHALMOLOGICALS > S01XA Other ophthalmologicals > S01XA05 Sodium edetate
Anatomical Therapeutic Chemical (ATC) classification > V VARIOUS > V03 ALL OTHER THERAPEUTIC PRODUCTS > V03A ALL OTHER THERAPEUTIC PRODUCTS > V03AB Antidotes > V03AB03 Edetates
Drug groups > Vitamin and mineral > DG01692  Chelator > DG01152  Edetate

Comment
ATC code: S01XA05 V03AB03
Chemical structure group: DG01152
Product (DG01152): D03943<JP/US>

Cross-references
CAS: 139-33-3
PubChem: 51091232
ChEBI: 64734
LigandBox: D03945
NIKKAJI: J37.279J
